MNXR201188: reaction in the MetaNetX namespace

Reaction: diphosphate (MNXM11) + nonanal (MNXM19927) + NADP(+) (MNXM5) + AMP (MNXM728294) = nonanoate (MNXM12480) + H(+) (MNXM1) + ATP (MNXM3) + NADPH (MNXM738702)
Mass and charge balanced.
Compounds:
- diphosphate (MNXM11; chebi:33019), HO7P2, charge -3, SMILES [H]OP(=O)([O-])OP(=O)([O-])[O-]
- nonanal (MNXM19927; chebi:84268), C9H18O, charge 0, SMILES CCCCCCCCC=O
- NADP(+) (MNXM5; chebi:58349), C21H25N7O17P3, charge -3, SMILES NC(=O)C1=CC=C[N+]([C@@H]2O[C@H](COP(=O)([O-])OP(=O)([O-])OC[C@H]3O[C@@H](N4C=NC5=C4N=CN=C5N)[C@H](OP(=O)([O-])[O-])[C@@H]3O)[C@@H](O)[C@H]2O)=C1
- AMP (MNXM728294; chebi:456215), C10H12N5O7P, charge -2, SMILES NC1=NC=NC2=C1N=CN2[C@@H]1O[C@H](COP(=O)([O-])[O-])[C@@H](O)[C@H]1O
- nonanoate (MNXM12480; chebi:32361), C9H17O2, charge -1, SMILES CCCCCCCCC(=O)[O-]
- H(+) (MNXM1; mnx:PROTON), H, charge 1, SMILES [H+]
- ATP (MNXM3; chebi:30616), C10H12N5O13P3, charge -4, SMILES NC1=NC=NC2=C1N=CN2[C@@H]1O[C@H](COP(=O)([O-])OP(=O)([O-])OP(=O)([O-])[O-])[C@@H](O)[C@H]1O
- NADPH (MNXM738702; chebi:57783), C21H26N7O17P3, charge -4, SMILES NC(=O)C1=CN([C@@H]2O[C@H](COP(=O)([O-])OP(=O)([O-])OC[C@H]3O[C@@H](N4C=NC5=C4N=CN=C5N)[C@H](OP(=O)([O-])[O-])[C@@H]3O)[C@@H](O)[C@H]2O)C=CC1

The same reaction in each source database:
- Rhea 68936: nonanoate + NADPH + ATP + H(+) = nonanal + AMP + diphosphate + NADP(+)
